Left side:
- L-xylopyranose (outside): CHEBI:59275; formula C5H10O5, charge 0; SMILES OC1OC[C@H](O)[C@@H](O)[C@@H]1O
- 2 x Na(+) [sodium(1+)] (outside): CHEBI:29101; formula Na, charge 1; SMILES [Na+]
Right side:
- L-xylopyranose (inside): CHEBI:59275; formula C5H10O5, charge 0; SMILES OC1OC[C@H](O)[C@@H](O)[C@@H]1O
- 2 x Na(+) [sodium(1+)] (inside): CHEBI:29101; formula Na, charge 1; SMILES [Na+]
Reaction SMILES (left to right): OC1OC[C@H](O)[C@@H](O)[C@@H]1O.[Na+].[Na+]>>OC1OC[C@H](O)[C@@H](O)[C@@H]1O.[Na+].[Na+]
Status: approved, transport across a membrane, chemically balanced.

Literature: PMID:7537337

These participants make up RHEA:73219: L-xylopyranose(out) + 2 Na(+)(out) = L-xylopyranose(in) + 2 Na(+)(in)
